INSR: innate immunity interactions
Curated in InnateDB. Organism: Homo sapiens.

Complex of 3 interactors (physical association). anti bait coimmunoprecipitation, hepatoma cell line, PMID 11409918
Complex of 3 interactors (physical association). coimmunoprecipitation, fibroblast, PMID 16382134
Complex of 3 interactors (physical association). coimmunoprecipitation, kidney, PMID 16382134
Complex of 4 interactors (physical association). anti bait coimmunoprecipitation, hepatoma cell line, PMID 11409918
INSR interacts with GRB10 (physical association). anti tag coimmunoprecipitation, ovary cell line, PMID 12493740; protein three hybrid, PMID 9506989; affinity chromatography technology, PMID 9006901; affinity chromatography technology, PMID 10871840; affinity chromatography technology, PMID 8621530; affinity chromatography technology, PMID 7479769; anti bait coimmunoprecipitation, PMID 19648926; two hybrid, PMID 9506989; affinity chromatography technology, PMID 15664450
INSR physically interacts with GNB2L1 (physical interaction). anti tag coimmunoprecipitation, kidney, PMID 16382134; affinity chromatography technology, PMID 16382134; gst pull down, PMID 16382134
INSR physically interacts with PTPN1 (physical interaction). coimmunoprecipitation, fibroblast, embryonic fibroblast cell line, PMID 11579209; fluorescent resonance energy transfer, PMID 14722096; coimmunoprecipitation, kidney cell line, PMID 14722096; peptide array, PMID 12237455; coimmunoprecipitation, kidney cell line, PMID 12612081; x-ray crystallography, PMID 16271887; filter binding, PMID 12237455; x-ray crystallography, PMID 11163213; phosphatase assay, PMID 19029027
INSR physically interacts with STAT3 (physical interaction). coimmunoprecipitation, kidney, PMID 16382134
INSR physically interacts with STAT5B (physical interaction). two hybrid, PMID 9428692
INSR physically interacts with Socs1 (physical interaction). gst pull down, hepatoma cell line, PMID 15169905
INSR physically interacts with Socs3 (physical interaction; INSR as enzyme, Socs3 as enzyme target; Socs3 dna). two hybrid, PMID 10821852; in-gel kinase assay, PMID 11325969
INSR physically interacts with Socs3 (physical interaction; Socs3 dna). two hybrid, PMID 10821852; in-gel kinase assay, PMID 11325969
INSR physically interacts with Socs6 (physical interaction). anti tag coimmunoprecipitation, hepatoma cell line, PMID 11342531
INSR physically interacts with Stat5a (physical interaction). anti tag coimmunoprecipitation, fibroblast, kidney, PMID 12456798
INSR physically interacts with Stat5b (physical interaction). anti tag coimmunoprecipitation, fibroblast, kidney, PMID 12456798; enzymatic study, PMID 12456798
Phosphorylation of Stat5b by INSR (phosphorylation; INSR as enzyme, Stat5b as enzyme target). protein kinase assay, PMID 12456798
Phosphorylation of INSR by INSR (phosphorylation; INSR as enzyme, INSR as enzyme target). protein kinase assay, PMID 12456798
Phosphorylation of INSR by PTPN1 (dephosphorylation; PTPN1 as enzyme, INSR as enzyme target). solid phase assay, PMID 17481567; peptide array, PMID 12237455; phosphatase assay, PMID 11163213; phosphatase assay, PMID 11579209; phosphatase assay, PMID 12237455; phosphatase assay, PMID 15588987; phosphatase assay, PMID 17481567; phosphatase assay, PMID 21806020
SOCS7 physically interacts with INSR (physical interaction). anti tag coimmunoprecipitation, kidney cell line, PMID 16127460